Schematic of Smads mediated TGFB signaling pathway
Roles of TGFβ signaling Smads in squamous cell carcinoma. Gangwen Han, et al. Cell Biosci. 2011;1:41-41. PMC3285038, F1

Schematic of Smads mediated TGFβ signaling pathway. TGFβ ligand binds to TGFβRII/TGFβRI receptors leading to phosphorylation of Smad2/3. Phosphorylated Smad2/3 binds to Smad4 to form a protein complex that undergoes nuclear translocation and regulates the expression of TGFβ target genes through binding to the Smad-binding element (SBE).

Possible Homo sapiens genes, matched automatically to the figure's text: TGFBR1, SMAD2, SMAD3, SMAD4
